Phytoene biosynthesis in Pseudescherichia vulneris (Escherichia vulneris)

Class: Carotenoid biosynthesis

Member: Phytoene synthase, gene crtB, UniProt P22872, EC 2.5.1.-
  Cofactors: ATP, Mn(2+), Mg(2+)
  Function: Involved in the biosynthesis of carotenoids. Catalyzes the condensation of two molecules of geranylgeranyl diphosphate (GGPP) to give prephytoene diphosphate (PPPP) and the subsequent rearrangement of the cyclopropylcarbinyl intermediate to yield phytoene (Probable).
